Sulfisoxazole
organism not stated, Comparative Toxicogenomics Database, MeSH D013444

Interactions in context:
- Sulfisoxazole inhibits the reaction [Bilirubin binds to ALB protein] (PMID 5561865)
